Curated chemical-gene interactions, Comparative Toxicogenomics Database (part 1 of 2)
Organism: Homo sapiens

The compound results in increased expression of mRNA:
- AJAP1, ALDH1A2, ANGPT2, BAIAP3, CD177, CXCL10, CXCL2, DKK1, FABP3, GAL, GDF15, GPNMB, HMGA1, HRK, ISG20, KRT14, LY96, MVK, OGDHL, PLA2G5, PTGS2, RASGRP3, RENBP, SLCO4C1, THPO (PMID 25290377)
- BAX, BBC3, BID (PMID 23820845)
- CREB1, PLCB1, PRKCA (PMID 33421459)
- DDIT3, HSPA5, XBP1 (PMID 27323860)
- MT2A (PMID 20801194)
- TNF (PMID 11746378)

The compound results in increased expression of protein:
- ATF6, CYCS, ORAI1, STIM1, TRPC1 (PMID 38901802)
- ATF4, DDIT3, HSPA5, XBP1 (PMID 27323860)
- BAK1, BAX, BBC3, BCL2L11 (PMID 23820845)
- BECN1, SNCA, TRIB3 (PMID 31059759)
- CASP12, CD3D, CDK5 (PMID 29705343)
- CREB1, PLCB1, PRKCA (PMID 33421459)
- APP (PMID 31270305)
- BDNF (PMID 16039058)
- DRD1 (PMID 11126397)
- NPY2R (PMID 32956829)
- SLC2A5 (PMID 20110187)
- TNNI3 (PMID 16338525)
- VEGFA (PMID 35975811)

The compound results in decreased expression of mRNA:
- ABCC6, ACTC1, ASPM, BIRC5, CCNB2, CDC45, CDCA8, CEP55, DLGAP5, DTL, HJURP, ID1, KIF20A, KIFC1, MCM10, MKI67, ORC1, PBK, PCLAF, RAD51AP1, RRM2, SHCBP1, TOP2A (PMID 25290377)
- BCL2, BCL2L1 (PMID 23820845)

The compound results in decreased expression of protein:
- BCL2 (PMID 26524635)
- CAT (PMID 12797468)
- DRD2 (PMID 11126397)
- DRD3 (PMID 19940168)
- PRKN (PMID 31059759)
- SLC18A2 (PMID 16518646)
- SLC6A3 (PMID 12944350)
- SLC6A4 (PMID 16389202)
- SYP (PMID 14657756)
- TH (PMID 16622715)

The compound results in increased phosphorylation of protein:
- EIF2AK3, ERN1, NFKBIA (PMID 27323860)
- AKT1, NOS3 (PMID 35975811)
- EIF2S1 (PMID 38901802)
- MAPT (PMID 29705343)
- TSC2 (PMID 31059759)

The compound affects the phosphorylation of protein:
- AKT1, GSK3A, GSK3B, MAPK1, MAPK3 (PMID 31270305)

The compound results in increased activity of protein:
- JUN, NFKB1 (PMID 11746378)
- CASP3 (PMID 32382956)
- SOD1 (PMID 15189342)
- SOD2 (PMID 25523949)

The compound results in decreased phosphorylation of protein:
- INSR, IRS1 (PMID 31270305)
- AK1 (PMID 38901802)
- MTOR (PMID 19054297)

The compound affects the localization of protein:
- ATF6 (PMID 27323860)
- PRKCD (PMID 25523949)
- RELA (PMID 26283214)

The compound results in increased cleavage of protein:
- CASP3, PARP1 (PMID 25523949)
- ATF6 (PMID 27323860)

The compound results in decreased activity of protein:
- CHAT (PMID 10089005)
- SLC18A2 (PMID 33378168)
- SLC6A3 (PMID 16842981)

The compound results in decreased cleavage of protein:
- CASP3, PARP1 (PMID 26524635)

The compound results in increased expression of protein modified form:
- BID (PMID 23820845)

The compound results in increased degradation of protein:
- NFKBIA (PMID 26283214)

The compound affects the expression of protein:
- PRL (PMID 21142706)

The compound affects the localization of protein modified form:
- SNCA (PMID 32569805)

The compound results in increased expression of protein alternative form:
- XBP1 (PMID 38901802)

Interactions in context:
- ACSL6 gene SNP affects the susceptibility to the compound (PMID 18316681)
- ADORA2A gene SNP results in increased susceptibility to the compound (PMID 20799992)
- AK5 gene SNP affects the susceptibility to the compound (PMID 18316681)
- AKT1 gene SNP results in increased susceptibility to the compound (PMID 15982448)
- [Rosiglitazone co-treated with the compound] results in increased phosphorylation of AKT1 protein (PMID 31270305)
- STIM1 protein affects the reaction [the compound results in decreased phosphorylation of AKT1 protein] (PMID 38901802)
- VEGFA protein affects the reaction [the compound results in increased phosphorylation of AKT1 protein] (PMID 35975811)
- AOAH gene SNP affects the susceptibility to the compound (PMID 18316681)
- Rosiglitazone inhibits the reaction [the compound results in increased expression of APP protein] (PMID 31270305)
- ARRB2 gene SNP results in increased susceptibility to the compound (PMID 17233643)
- ASTN2 gene SNP affects the susceptibility to the compound (PMID 18316681)
- ATF4 protein affects the reaction [the compound results in increased cleavage of CASP3 protein] (PMID 27323860)
- ATF4 protein affects the reaction [the compound results in increased cleavage of CASP9 protein] (PMID 27323860)
- ATF4 protein affects the reaction [the compound results in increased expression of DDIT3 mRNA] (PMID 27323860)
- ATF4 protein affects the reaction [the compound results in increased expression of DDIT3 protein] (PMID 27323860)
- EIF2AK3 protein affects the reaction [the compound results in increased expression of ATF4 protein] (PMID 27323860)
- STIM1 protein affects the reaction [the compound results in increased expression of ATF4 protein] (PMID 38901802)
- ATF6 protein affects the reaction [the compound results in increased cleavage of CASP3 protein] (PMID 27323860)
- ATF6 protein affects the reaction [the compound results in increased cleavage of CASP9 protein] (PMID 27323860)
- ATF6 protein affects the reaction [the compound results in increased expression of DDIT3 mRNA] (PMID 27323860)
- ATF6 protein affects the reaction [the compound results in increased expression of DDIT3 protein] (PMID 27323860)
- ATF6 protein affects the reaction [the compound results in increased expression of XBP1 mRNA] (PMID 27323860)
- ATF6 protein affects the reaction [the compound results in increased expression of XBP1 protein] (PMID 27323860)
- the compound results in decreased expression of and results in increased cleavage of ATF6 protein (PMID 27323860)
- Naltrexone inhibits the reaction [the compound results in increased cleavage of ATF6 protein] (PMID 27323860)
- norbinaltorphimine inhibits the reaction [the compound results in increased cleavage of ATF6 protein] (PMID 27323860)
- STIM1 protein affects the reaction [the compound results in increased expression of ATF6 protein] (PMID 38901802)
- [N-Methyl-3,4-methylenedioxyamphetamine co-treated with the compound co-treated with 4-methylthioamphetamine co-treated with Dextroamphetamine] results in increased expression of BAK1 protein (PMID 23820845)
- BBC3 protein affects the reaction [the compound results in increased expression of BAX protein] (PMID 26524635)
- [N-Methyl-3,4-methylenedioxyamphetamine co-treated with the compound co-treated with 4-methylthioamphetamine co-treated with Dextroamphetamine] results in increased expression of BAX mRNA (PMID 23820845)
- [N-Methyl-3,4-methylenedioxyamphetamine co-treated with the compound co-treated with 4-methylthioamphetamine co-treated with Dextroamphetamine] results in increased expression of BAX protein (PMID 23820845)
- SNCA protein affects the reaction [the compound results in increased expression of BAX protein] (PMID 31059759)
- STIM1 protein affects the reaction [the compound results in increased expression of BAX protein] (PMID 38901802)
- TXN protein inhibits the reaction [the compound results in increased expression of BAX protein] (PMID 32203791)
- BBC3 protein affects the reaction [the compound results in decreased cleavage of CASP3 protein] (PMID 26524635)
- BBC3 protein affects the reaction [the compound results in decreased cleavage of PARP1 protein] (PMID 26524635)
- BBC3 protein affects the reaction [the compound results in decreased expression of BCL2 protein] (PMID 26524635)
- [N-Methyl-3,4-methylenedioxyamphetamine co-treated with the compound co-treated with 4-methylthioamphetamine co-treated with Dextroamphetamine] results in increased expression of BBC3 mRNA (PMID 23820845)
- [N-Methyl-3,4-methylenedioxyamphetamine co-treated with the compound co-treated with 4-methylthioamphetamine co-treated with Dextroamphetamine] results in increased expression of BBC3 protein (PMID 23820845)
- [N-Methyl-3,4-methylenedioxyamphetamine co-treated with the compound co-treated with 4-methylthioamphetamine co-treated with Dextroamphetamine] results in decreased expression of BCL2 mRNA (PMID 23820845)
- SNCA protein affects the reaction [the compound results in decreased expression of BCL2 protein] (PMID 31059759)
- STIM1 protein affects the reaction [the compound results in decreased expression of BCL2 protein] (PMID 38901802)
- [N-Methyl-3,4-methylenedioxyamphetamine co-treated with the compound co-treated with 4-methylthioamphetamine co-treated with Dextroamphetamine] results in decreased expression of BCL2L1 mRNA (PMID 23820845)
- [N-Methyl-3,4-methylenedioxyamphetamine co-treated with the compound co-treated with 4-methylthioamphetamine co-treated with Dextroamphetamine] results in increased expression of BCL2L11 mRNA (PMID 23820845)
- [N-Methyl-3,4-methylenedioxyamphetamine co-treated with the compound co-treated with 4-methylthioamphetamine co-treated with Dextroamphetamine] results in increased expression of BCL2L11 protein (PMID 23820845)
- BDNF gene polymorphism affects the susceptibility to the compound (PMID 19462300)
- BDNF gene SNP results in increased susceptibility to the compound (PMID 20736000)
- DDIT4 protein affects the reaction [the compound results in increased expression of BECN1 protein] (PMID 31059759)
- STIM1 protein affects the reaction [the compound results in increased expression of BECN1 protein] (PMID 38901802)
- [N-Methyl-3,4-methylenedioxyamphetamine co-treated with the compound co-treated with 4-methylthioamphetamine co-treated with Dextroamphetamine] results in increased expression of BID mRNA (PMID 23820845)
- [N-Methyl-3,4-methylenedioxyamphetamine co-treated with the compound co-treated with 4-methylthioamphetamine co-treated with Dextroamphetamine] results in increased expression of BID protein modified form (PMID 23820845)
- CDK5 protein affects the reaction [the compound results in increased expression of CASP12 protein] (PMID 29705343)
- TXN protein inhibits the reaction [the compound results in decreased expression of CASP12 protein] (PMID 32203791)
- DDIT3 protein affects the reaction [the compound results in increased cleavage of CASP3 protein] (PMID 27323860)
- EIF2AK3 protein affects the reaction [the compound results in increased cleavage of CASP3 protein] (PMID 27323860)
- ERN1 protein affects the reaction [the compound results in increased cleavage of CASP3 protein] (PMID 27323860)
- ginsenoside Re inhibits the reaction [the compound results in increased cleavage of CASP3 protein] (PMID 25523949)
- the compound results in increased expression of and results in increased cleavage of CASP3 protein (PMID 27323860)
- PRKCD protein affects the reaction [the compound results in increased cleavage of CASP3 protein] (PMID 25523949)
- RELA protein affects the reaction [the compound results in increased cleavage of CASP3 protein] (PMID 27323860)
- SNCA protein affects the reaction [the compound results in increased cleavage of CASP3 protein] (PMID 31059759)
- STIM1 protein affects the reaction [the compound results in increased cleavage of CASP3 protein] (PMID 38901802)
- TXN protein inhibits the reaction [the compound results in decreased expression of CASP3 protein] (PMID 32203791)
- DDIT3 protein affects the reaction [the compound results in increased cleavage of CASP9 protein] (PMID 27323860)
- EIF2AK3 protein affects the reaction [the compound results in increased cleavage of CASP9 protein] (PMID 27323860)
- ERN1 protein affects the reaction [the compound results in increased cleavage of CASP9 protein] (PMID 27323860)
- the compound results in increased expression of and results in increased cleavage of CASP9 protein (PMID 27323860)
- RELA protein affects the reaction [the compound results in increased cleavage of CASP9 protein] (PMID 27323860)
- CCHCR1 gene SNP affects the susceptibility to the compound (PMID 18316681)
- CDK5 protein affects the reaction [the compound results in increased expression of CD3D protein] (PMID 29705343)
- CD55 gene SNP affects the susceptibility to the compound (PMID 18316681)
- CDH13 gene SNP affects the susceptibility to the compound (PMID 18316681)
- CDK5 protein affects the reaction [the compound results in increased phosphorylation of EIF2AK3 protein] (PMID 29705343)
- CDK5 protein affects the reaction [the compound results in increased phosphorylation of MAPT protein] (PMID 29705343)
- CEBPB protein affects the reaction [the compound results in decreased expression of PRKN protein] (PMID 31059759)
- CEBPB protein affects the reaction [the compound results in increased expression of TRIB3 protein] (PMID 31059759)
- CENPCP1 gene SNP affects the susceptibility to the compound (PMID 18316681)
- COL28A1 gene SNP affects the susceptibility to the compound (PMID 18316681)
- COMT gene polymorphism affects the susceptibility to the compound (PMID 19462300)
- COMT gene polymorphism results in increased susceptibility to the compound (PMID 15274053)
- 1-(6-((3-methoxyestra-1,3,5(10)-trien-17-yl)amino)hexyl)-1H-pyrrole-2,5-dione inhibits the reaction [the compound results in increased expression of CREB1 mRNA] (PMID 33421459)
- 1-(6-((3-methoxyestra-1,3,5(10)-trien-17-yl)amino)hexyl)-1H-pyrrole-2,5-dione inhibits the reaction [the compound results in increased expression of CREB1 protein] (PMID 33421459)
- CSMD1 gene SNP affects the susceptibility to the compound (PMID 18316681)
- CUBN gene SNP affects the susceptibility to the compound (PMID 18316681)
- STIM1 protein affects the reaction [the compound results in increased expression of CYCS protein] (PMID 38901802)
- CYP1A2 protein affects the metabolism of the compound metabolite (PMID 16038959)
- CYP2D4 gene polymorphism affects the susceptibility to the compound (PMID 20727252)
- CYP2D6 protein affects the susceptibility to the compound (PMID 18280655)
- CYP2D6 protein results in increased metabolism of the compound (PMID 27320963)
- CYP2E1 protein affects the metabolism of the compound metabolite (PMID 16038959)
- CYP3A4 protein affects the metabolism of the compound metabolite (PMID 16038959)
- [the compound binds to CYP3A4 promoter] which results in increased expression of CYP3A4 mRNA (PMID 12851153, 12851153)
- DCSTAMP gene SNP affects the susceptibility to the compound (PMID 18316681)
- EIF2AK3 protein affects the reaction [the compound results in increased expression of DDIT3 mRNA] (PMID 27323860)
- EIF2AK3 protein affects the reaction [the compound results in increased expression of DDIT3 protein] (PMID 27323860)
- ERN1 protein affects the reaction [the compound results in increased expression of DDIT3 mRNA] (PMID 27323860)
- ERN1 protein affects the reaction [the compound results in increased expression of DDIT3 protein] (PMID 27323860)
- Naltrexone inhibits the reaction [the compound results in increased expression of DDIT3 mRNA] (PMID 27323860)
- Naltrexone inhibits the reaction [the compound results in increased expression of DDIT3 protein] (PMID 27323860)
- norbinaltorphimine inhibits the reaction [the compound results in increased expression of DDIT3 mRNA] (PMID 27323860)
- norbinaltorphimine inhibits the reaction [the compound results in increased expression of DDIT3 protein] (PMID 27323860)
- RELA protein affects the reaction [the compound results in increased expression of DDIT3 mRNA] (PMID 27323860)
- RELA protein affects the reaction [the compound results in increased expression of DDIT3 protein] (PMID 27323860)
- STIM1 protein affects the reaction [the compound results in increased expression of DDIT3 protein] (PMID 38901802)
- TXN protein inhibits the reaction [the compound results in increased expression of DDIT3 protein] (PMID 32203791)
- DDIT4 protein affects the reaction [the compound results in decreased phosphorylation of MTOR protein] (PMID 31059759)
- DDIT4 protein affects the reaction [the compound results in increased phosphorylation of TSC2 protein] (PMID 31059759)
- DRD2 gene polymorphism results in increased susceptibility to the compound (PMID 18555060)
- DRD4 gene polymorphism affects the susceptibility to the compound (PMID 19462300)
- DRD4 gene polymorphism results in increased susceptibility to the compound (PMID 15274053)
- Naltrexone inhibits the reaction [the compound results in increased phosphorylation of EIF2AK3 protein] (PMID 27323860)
- norbinaltorphimine inhibits the reaction [the compound results in increased phosphorylation of EIF2AK3 protein] (PMID 27323860)
- STIM1 protein affects the reaction [the compound results in increased phosphorylation of EIF2AK3 protein] (PMID 38901802)
- STIM1 protein affects the reaction [the compound results in increased phosphorylation of EIF2S1 protein] (PMID 38901802)
- the compound inhibits the reaction [MTOR protein results in increased phosphorylation of EIF4EBP1 protein] (PMID 19054297)
- ERN1 protein affects the reaction [the compound results in increased phosphorylation of NFKBIA protein] (PMID 27323860)
- Naltrexone inhibits the reaction [the compound results in increased phosphorylation of ERN1 protein] (PMID 27323860)
- norbinaltorphimine inhibits the reaction [the compound results in increased phosphorylation of ERN1 protein] (PMID 27323860)
- ESR1 gene polymorphism results in increased susceptibility to the compound (PMID 19386276)
- FHIT gene SNP affects the susceptibility to the compound (PMID 18316681)
- FKBP15 gene SNP affects the susceptibility to the compound (PMID 18316681)
- FMO3 protein results in increased metabolism of the compound (PMID 27320963)
- the compound inhibits the reaction [gamma-Aminobutyric Acid results in increased activity of [GABRA1 protein co-treated with GABBR2 protein co-treated with GABRG2 protein]] (PMID 21729720)
- GABRG2 gene results in increased susceptibility to the compound (PMID 15772696)
- GRM2 gene SNP results in increased susceptibility to the compound (PMID 20211215)
- Rosiglitazone affects the reaction [the compound affects the phosphorylation of GSK3A protein] (PMID 31270305)
- Rosiglitazone affects the reaction [the compound affects the phosphorylation of GSK3B protein] (PMID 31270305)
- GSTM1 gene polymorphism affects the susceptibility to the compound (PMID 15048646)
- GSTM1 protein results in decreased susceptibility to the compound (PMID 19254865)
- GSTP1 exon polymorphism results in increased susceptibility to the compound (PMID 15729709)
- GSTT1 gene polymorphism affects the susceptibility to the compound (PMID 18186040)
- GSTT1 protein affects the susceptibility to the compound (PMID 19254865)
- HS3ST4 gene SNP affects the susceptibility to the compound (PMID 18316681)
- 1-(6-((3-methoxyestra-1,3,5(10)-trien-17-yl)amino)hexyl)-1H-pyrrole-2,5-dione inhibits the reaction [the compound results in increased expression of HSPA5 protein] (PMID 33421459)
- Naltrexone inhibits the reaction [the compound results in increased expression of HSPA5 mRNA] (PMID 27323860)
- norbinaltorphimine inhibits the reaction [the compound results in increased expression of HSPA5 mRNA] (PMID 27323860)
- TXN protein inhibits the reaction [the compound results in increased expression of HSPA5 protein] (PMID 32203791)
- HTR1A gene SNP results in increased susceptibility to the compound (PMID 19747927)
- HTR6 gene SNP results in increased susceptibility to the compound (PMID 20705401)
- the compound promotes the reaction [Lipopolysaccharides results in increased secretion of IL1B protein] (PMID 19945523)
- Rosiglitazone inhibits the reaction [the compound results in decreased phosphorylation of INSR protein] (PMID 31270305)
- Rosiglitazone inhibits the reaction [the compound results in decreased phosphorylation of IRS1 protein] (PMID 31270305)
- LARGE1 gene SNP affects the susceptibility to the compound (PMID 18316681)
- LINGO2 gene SNP affects the susceptibility to the compound (PMID 18316681)
- MAP2K5 gene SNP affects the susceptibility to the compound (PMID 18316681)
- Rosiglitazone affects the reaction [the compound affects the phosphorylation of MAPK1 protein] (PMID 31270305)
- Rosiglitazone affects the reaction [the compound affects the phosphorylation of MAPK3 protein] (PMID 31270305)
- the compound results in increased expression of and results in increased phosphorylation of MAPT protein (PMID 31783120)
- Rosiglitazone inhibits the reaction [the compound results in increased phosphorylation of MAPT protein] (PMID 31270305)
- SNCA protein affects the reaction [the compound results in increased expression of and results in increased phosphorylation of MAPT protein] (PMID 31783120)
- [HIV Envelope Protein gp120 co-treated with the compound] promotes the reaction [lipopolysaccharide, E. coli O26-B6 results in increased expression of MMP9 mRNA] (PMID 21425912)
- [HIV Envelope Protein gp120 co-treated with the compound] promotes the reaction [lipopolysaccharide, E. coli O26-B6 results in increased secretion of and results in increased activity of MMP9 protein] (PMID 21425912)
- the compound promotes the reaction [lipopolysaccharide, E. coli O26-B6 results in increased expression of MMP9 mRNA] (PMID 21425912)
- the compound promotes the reaction [lipopolysaccharide, E. coli O26-B6 results in increased secretion of MMP9 protein] (PMID 21425912)
- MTARC1 gene SNP affects the susceptibility to the compound (PMID 18316681)
- MTARC2 gene SNP affects the susceptibility to the compound (PMID 18316681)
- MTNR1B protein promotes the reaction [Melatonin inhibits the reaction [the compound results in increased expression of TNF mRNA]] (PMID 26283214)
- STIM1 protein affects the reaction [the compound results in decreased phosphorylation of MTOR protein] (PMID 38901802)
- MYO5B gene SNP affects the susceptibility to the compound (PMID 18316681)
- luzindole inhibits the reaction [Melatonin inhibits the reaction [the compound results in increased degradation of NFKBIA protein]] (PMID 26283214)
- Melatonin inhibits the reaction [the compound results in increased degradation of NFKBIA protein] (PMID 26283214)
- VEGFA protein affects the reaction [the compound results in increased phosphorylation of NOS3 protein] (PMID 35975811)
- NPY1R gene SNP results in increased susceptibility to the compound (PMID 19566775)
- NRG1 gene SNP affects the susceptibility to the compound (PMID 18316681)
- OPRM1 gene SNP results in increased susceptibility to the compound (PMID 16402083)
- STIM1 protein affects the reaction [the compound results in increased expression of ORAI1 protein] (PMID 38901802)
- ginsenoside Re inhibits the reaction [the compound results in increased cleavage of PARP1 protein] (PMID 25523949)
- PRKCD protein affects the reaction [the compound results in increased cleavage of PARP1 protein] (PMID 25523949)
- SNCA protein affects the reaction [the compound results in increased cleavage of PARP1 protein] (PMID 31059759)
- STIM1 protein affects the reaction [the compound results in increased cleavage of PARP1 protein] (PMID 38901802)
- PCOLCE2 gene SNP affects the susceptibility to the compound (PMID 18316681)
- PDE4B gene SNP affects the susceptibility to the compound (PMID 18316681)
- PDE4D gene SNP affects the susceptibility to the compound (PMID 18316681)
- PDE6C gene SNP affects the susceptibility to the compound (PMID 18316681)
- PDYN promoter polymorphism results in increased susceptibility to the compound (PMID 16529859)
- PICK1 gene SNP results in increased susceptibility to the compound (PMID 17606663)
- 1-(6-((3-methoxyestra-1,3,5(10)-trien-17-yl)amino)hexyl)-1H-pyrrole-2,5-dione inhibits the reaction [the compound results in increased expression of PLCB1 mRNA] (PMID 33421459)
- POU5F1 gene SNP affects the susceptibility to the compound (PMID 18316681)
- PRDM2 gene SNP affects the susceptibility to the compound (PMID 18316681)
- 1-(6-((3-methoxyestra-1,3,5(10)-trien-17-yl)amino)hexyl)-1H-pyrrole-2,5-dione inhibits the reaction [the compound results in increased expression of PRKCA mRNA] (PMID 33421459)
- 1-(6-((3-methoxyestra-1,3,5(10)-trien-17-yl)amino)hexyl)-1H-pyrrole-2,5-dione inhibits the reaction [the compound results in increased expression of PRKCA protein] (PMID 33421459)
- ginsenoside Re inhibits the reaction [the compound affects the localization of PRKCD protein] (PMID 25523949)

Compound: Methamphetamine (MeSH D008694)
